Pathway figure: Endocannabinoid signaling regulates the reinforcing and psychostimulant effects of ketamine in mice
Paper: Endocannabinoid signaling regulates the reinforcing and psychostimulant effects of ketamine in mice. Wei Xu, et al. Nat Commun. 2020;11:5962. PMC7686380, F8

Caption: a Simplified scheme of PRDM5-MAGL-2-AG-CB1R pathway in normal mice. b Simplified scheme of PRDM5-MAGL-2-AG-CB1R pathway in mice under ketamine conditioning paradigm. Ketamine represses Mgll gene transcription by enhancing the binding of PRDM5 at the promoter of gene Mgll, leading to the decreased MGL expression and 2-AG hydrolysis. Consequently, increased 2-AG activates CB1R signaling, resulting in ketamine addiction-related dendritic remodeling and behaviors.
